Pathway figure: The Human Gut Microbiome and Body Metabolism: Implications for Obesity and Diabetes
Paper: The Human Gut Microbiome and Body Metabolism: Implications for Obesity and Diabetes. Sridevi Devaraj, et al. Clin Chem. ;59(4):617-628. PMC3974587, F1

Caption: Increased metabolic endotoxemia may occur and activate the TLR4 pathway via the adapter protein, MyD88, leading to immune cell activation and inflammation. Also, macrophages could infiltrate the adipose tissue and activate mitogen-activated protein kinases, such as c-Jun aminoterminal kinase (JNK) and NF-κB, resulting in increased cross-talk and adipose-tissue–derived adipokines. A hyperglycemic and high fat diet could also result in changes to the gut microbiome by altering the content of histidine, glutamate, SCFAs, and other factors and promote gut-barrier dysfunction and conditions prevalent in obesity, metabolic syndrome, and diabetes by altering the host response. All of these metabolic alterations that result in increased systemic inflammation, macrophage activity, and TLR activation contribute to the increased cardiometabolic burden in obesity, diabetes, and metabolic syndrome.
